lanthanide nitrate
Mus musculus, Comparative Toxicogenomics Database, MeSH C016534

Lanthanide nitrate results in decreased expression of mRNA:
- Cebpa, Fabp4, Gk, Pparg, Prdm16, Ucp1 (PMID 37908164)
- Lpl (PMID 36065135)

Lanthanide nitrate results in increased expression of mRNA:
- Ctnnb1, Lrp5, Lrp6 (PMID 37908164)
- Wnt10b (PMID 36065135)

Lanthanide nitrate results in decreased expression of protein:
- Cebpa, Cebpb, Pparg (PMID 36065135)

Lanthanide nitrate results in increased expression of protein:
- Lrp5, Lrp6 (PMID 37908164)
- Ctnnb1 (PMID 36065135)

Lanthanide nitrate results in increased phosphorylation of protein:
- Akt1, Stat3 (PMID 36065135)

Effects on cell and tissue processes:
- [lanthanide nitrate affects the reaction [[1-Methyl-3-isobutylxanthine co-treated with Dexamethasone co-treated with Insulin] results in increased fat cell differentiation]] which results in increased cell population proliferation, in 3T3-L1 Cells (PMID 36065135)
- lanthanide nitrate results in increased cellular metabolic process, in 3T3-L1 Cells (PMID 36065135)
- lanthanide nitrate affects the reaction [[1-Methyl-3-isobutylxanthine co-treated with Dexamethasone co-treated with Insulin] results in increased fat cell differentiation], in 3T3-L1 Cells (PMID 36065135)
- [lanthanide nitrate affects the reaction [[1-Methyl-3-isobutylxanthine co-treated with Dexamethasone co-treated with Insulin] results in increased fat cell differentiation]] which affects the expression of CDK2 protein, in 3T3-L1 Cells (PMID 36065135)
- [lanthanide nitrate affects the reaction [[1-Methyl-3-isobutylxanthine co-treated with Dexamethasone co-treated with Insulin] results in increased fat cell differentiation]] which affects the localization of CCND1 protein, in 3T3-L1 Cells (PMID 36065135)
- [lanthanide nitrate affects the reaction [[1-Methyl-3-isobutylxanthine co-treated with Dexamethasone co-treated with Insulin] results in increased fat cell differentiation]] which results in decreased G0 to G1 transition, in 3T3-L1 Cells (PMID 36065135)
- [lanthanide nitrate affects the reaction [[1-Methyl-3-isobutylxanthine co-treated with Dexamethasone co-treated with Insulin] results in increased fat cell differentiation]] which results in increased G2/M transition of mitotic cell cycle, in 3T3-L1 Cells (PMID 36065135)
- [lanthanide nitrate affects the reaction [[1-Methyl-3-isobutylxanthine co-treated with Dexamethasone co-treated with Insulin] results in increased fat cell differentiation]] which results in increased mitotic S phase, in 3T3-L1 Cells (PMID 36065135)
- lanthanide nitrate results in decreased fat cell differentiation, in 3T3-L1 Cells (PMID 36065135)
- [lanthanide nitrate affects the reaction [[1-Methyl-3-isobutylxanthine co-treated with Dexamethasone co-treated with Insulin] affects mitotic cell cycle process]] which results in decreased G0 to G1 transition, in 3T3-L1 Cells (PMID 36065135)
- [lanthanide nitrate affects the reaction [[1-Methyl-3-isobutylxanthine co-treated with Dexamethasone co-treated with Insulin] affects mitotic cell cycle process]] which results in increased G2/M transition of mitotic cell cycle, in 3T3-L1 Cells (PMID 36065135)
- lanthanide nitrate results in decreased lipid droplet formation, in 3T3-L1 Cells (PMID 36065135)
- lanthanide nitrate affects the reaction [[1-Methyl-3-isobutylxanthine co-treated with Dexamethasone co-treated with Insulin] affects mitotic cell cycle process], in 3T3-L1 Cells (PMID 36065135)
- [lanthanide nitrate affects the reaction [[1-Methyl-3-isobutylxanthine co-treated with Dexamethasone co-treated with Insulin] affects mitotic cell cycle process]] which results in increased mitotic S phase, in 3T3-L1 Cells (PMID 36065135)
- lanthanide nitrate results in increased negative regulation of triglyceride biosynthetic process, in Blood, Serum (PMID 37908164)
- lanthanide nitrate results in increased negative regulation of white fat cell proliferation, in Adipose Tissue, White (PMID 37908164)
- lanthanide nitrate results in increased regulation of adipose tissue development, in Groin, Adipose Tissue, White, Adipose Tissue, Brown (PMID 37908164)
- lanthanide nitrate affects triglyceride metabolic process, in 3T3-L1 Cells (PMID 36065135)
- [lanthanide nitrate affects triglyceride metabolic process] which results in increased abundance of Triglycerides, in 3T3-L1 Cells, Intracellular Space (PMID 36065135)
